Schematic of the biosynthetic pathway of erythromycin
Engineered Biosynthesis of Natural Products in Heterologous Hosts. Yunzi Luo, et al. Chem Soc Rev. ;44(15):5265-5290. PMC4510016, F8

Schematic of the biosynthetic pathway of erythromycin. (A) the biosynthetic assembly line for the polyketide antibiotic erythromycin. AT: acyltrasferase; ACP: acyl carrier protein; KS: ketosynthase; KR:ketoreductase; DH:dehydratse ; ER:enoylreductase; TE: thioesterase. (B) Domain engineering; (C) Domain inactivation; (D) Engineering of tailoring reactions.
